Reaction: AH2 + 2,5-didehydro-D-gluconate = A + 2-dehydro-D-gluconate
Not balanced or not checked.
Compounds:
- AH2 (MNXM1102421; seedM:cpd11610)
- 2,5-didehydro-D-gluconate (MNXM936; chebi:11449), C6H7O7, charge -1, SMILES O=C([O-])C(=O)[C@@H](O)[C@H](O)C(=O)CO
- A (MNXM35; chebi:13193), H4*, charge 0, SMILES [H][*]([H])([H])[H]
- 2-dehydro-D-gluconate (MNXM582; chebi:16808), C6H9O7, charge -1, SMILES O=C([O-])C(=O)[C@@H](O)[C@H](O)[C@H](O)CO

The same reaction in each source database:
- ModelSEED: 2-Dehydro-D-gluconate + A = 2,5-diketo-D-gluconate + AH2
- ModelSEED: 2-Keto-D-gluconic acid + A = 2,5-diketo-D-gluconate + AH2

Names: 2-dehydro-D-gluconate:acceptor 2-oxidoreductase; R07153; dehydrogluconate dehydrogenase
EC numbers: 1.1.99.4 (dehydrogluconate dehydrogenase)
Source identifiers: ModelSEED rxn07186, ModelSEED rxn14252
MetaNetX MNXR189367
